Linalools (cpd27408) in ModelSEED biochemistry

formula C10H18O, charge 0, mass 154.0; SMILES C=CC(C)(O)CCC=C(C)C; InChIKey CDOSHBSSFJOMGT-UHFFFAOYSA-N

Synonyms: (RS)-linalool

MetaCyc Linalools

Formed in:
- H2O + linaloyl beta-primerveroside => beta-Primeverose + Linalools (rxn41900, EC 3.2.1.149)
- H2O + linalyl 6-O-alpha-L-arabinopyranosyl- beta-D-glucopyranoside => Vicianose + Linalools (rxn46870)
Consumed in:
- NADH + O2 + H+ + Linalools => H2O + NAD + (E)-3,7-Dimethylocta-1,6-diene-3,8-diol (rxn20038, EC 1.14.13.-)
- 2 NADH + 2 O2 + 2 H+ + Linalools => 3 H2O + 2 NAD + (6E)-8-Oxolinalool (rxn23279, EC 1.14.13.151)
- O2 + Reduced flavin + Linalools <=> H2O + H+ + (E)-3,7-Dimethylocta-1,6-diene-3,8-diol + Flavin (rxn44604)
- Linalools <=> Geraniol (rxn44861, EC 5.4.4.8)
- 2 O2 + 2 Reduced flavin + Linalools <=> 3 H2O + 2 H+ + 2 Flavin + (6E)-8-Oxolinalool (rxn48106, EC 1.14.14.84)